Target: NTN4
Organism: Homo sapiens
Identifier: Q9HB63
Protein name: Netrin-4

Regulation collected from pathway and interaction resources:
AR (Androgen receptor) regulates transcription of NTN4 [HTRIdb; PMID 20610535]
hsa-miR-196a-5p targets the mRNA of NTN4 [miRTarBase; PMID 24120501]
hsa-miR-210-3p targets the mRNA of NTN4 [miRTarBase; PMID 38175202]
Binding partners, no direction known: ADAMTSL4 [HPRD, SPIKE; PMID 16189514]; KRTAP5-9 [HuRI, IntAct; PMID 21516116, 32296183]; PLSCR1 [HPRD, SPIKE; PMID 16189514, 16713569]

Intercellular roles and location: cell surface ligand, ecm, extracellular, ligand, secreted